EC 4.1.99.1: tryptophanase (BRENDA) (part 1 of 5)
Reaction: L-tryptophan + H2O = indole + pyruvate + NH3
Class: Lyases > Carbon-carbon lyases > Other carbon-carbon lyases
Synonyms: tryptophan indole-lyase, Tpase, L-tryptophanase, tryptophanase, TNase, L-tryptophan indole-lyase, Trpase, TIL, TnaA, tryptophan-indole lyase, tryptophan indole lyase, VcTrpase, tna2, tnaA2, tryptophanase 2
BRENDA pathways: purine metabolism; serine metabolism; tryptophan metabolism
KEGG pathways: Biosynthesis of secondary metabolites; Glycine, serine and threonine metabolism; Phenylalanine, tyrosine and tryptophan biosynthesis; Tryptophan metabolism
MetaCyc pathways: D-serine degradation; L-cysteine degradation II; L-methionine biosynthesis II; L-serine degradation; L-tryptophan biosynthesis; L-tryptophan degradation II (via pyruvate); felinine and 3-methyl-3-sulfanylbutan-1-ol biosynthesis; glutathione-mediated detoxification I; glycine betaine degradation I; glycine betaine degradation III; purine nucleobases degradation II (anaerobic)

Protein in Escherichia coli: studied in [Kiick 1988, Behbahani-Nejad 1987, Honda 1986, Behbahani-Nejad 1984, Suelter 1977, Toraya 1976, Snell 1975, Raibaud 1976, Fukui 1975, London 1974, Cowell 1973b, Raibaud 1973, Watanabe 1972, London 1972, Nihira 1979, Tani 1990, Kawasaki 1995, Faleev 1994, Erez 2002, Ikushiro 2000, Di Martino 2002, Gogoleva 2003, Kogan 2004, Phillips 2005, Grudniak 2004]; studied in [Tsesin 2007, Gubica 2006, Chattoraj 2007, Gubica 2008, Yang 2009, Wigginton 2010, Shimada 2009, Chi 2009, Scherzer 2009, Hirakawa 2009, Kuczynska-Wisnik 2010, Phillips 2011, Shimada 2011, Phillips 2012]; B [Simard 1975a, Simard 1975b, Simard 1975c]; structural gene mutant and two regulatory mutants [Taylor 1978]; B1t-7A [Mateus 2004]; tnaA (P0A853) [Ku 2006, Almog 2008, Kogan 2009, Phillips 2018, Rety 2015, Kogan 2015, Xu 2014, Do 2014, Phillips 2014, Li 2015]; tryptophanase with strong cysteine beta-lyase activity [Swiegers 2007]; strains MG1655, MG1406, and MG1655H [hang 2009]; prototypical EPEC 2348/69 serotype O127:H6 [Bhatt 2011]; gene tnaA [Hara 2013, Li 2013, Du 2012]; gene tnaA on plasmid pMD6 [Harris 2013]
Reaction and mechanism in Escherichia coli: L-tryptophan + H2O = indole + pyruvate + NH3 (mechanism that requires two catalytic bases) [Kiick 1988]; L-tryptophan + H2O = indole + pyruvate + NH3 (in the reverse direction NH4+ interacts with bound pyridoxal 5'-phosphate to form an imine. Pyruvate is the second substrate, indole the third. alpha-Aminoacrylate functions as a common enzyme-bound intermediate in both synthetic and degradative reactions) [Watanabe 1972]; L-tryptophan + H2O = indole + pyruvate + NH3 (mechanism) [Erez 2002, Ikushiro 2000]; L-tryptophan + H2O = indole + pyruvate + NH3 (mechanism, solvent effects) [Gogoleva 2003]; L-tryptophan + H2O = indole + pyruvate + NH3 (quinonoid intermediate formation involving Tyr71 and Cys298, mechanism, active site preorganization, overview) [Phillips 2012]; L-tryptophan + H2O = indole + pyruvate + NH3 (reaction mechanism, overview) [Harris 2013]; L-tryptophan + H2O = indole + pyruvate + NH3 (reaction via formation of quinonoid intermediate) [Phillips 2018]; L-tryptophan + H2O = indole + pyruvate + NH3 (catalyses the reaction in which L-tryptophan is degraded to indole, pyruvate and ammonia via alpha,beta-elimination and beta-replacement mechanisms) [Rety 2015]; L-tryptophan + H2O = indole + pyruvate + NH3 (proposed mechanism of tryptophan indole-lyase, overview) [Do 2014]; L-tryptophan + H2O = indole + pyruvate + NH3 (an active site base is essential for activity, and alpha-deuterated substrate exhibits modest primary isotope effects on kcat and kcat/Km, suggesting that substrate deprotonation is partially rate-limiting. Pre-steady state kinetics with enzyme TIL show rapid formation of an external aldimine intermediate, followed by deprotonation to give a quinonoid intermediate absorbing at about 500 nm. The mechanism of TIL requires both substrate strain and acid/base catalysis, and substrate strain is probably responsible for the very high substrate specificity of TIL. Acid-base catalysis mechanism of TIL, overview. The indole ring is preorganized into the active conformation before alpha-deprotonation occurs) [Phillips 2014]
Natural substrates and products in Escherichia coli: induced by Trp [Snell 1975]; L-Trp + H2O <=> indole + pyruvate + NH4+ [Ku 2006, Swiegers 2007, Tsesin 2007, Almog 2008, Gubica 2006]; L-Trp + H2O <=> indole + pyruvate + NH4+ (the product indole is involved in cell signaling, involved in cell cycle regulation) [Chattoraj 2007]; L-Trp + H2O -> indole + pyruvate + NH4+ [Yang 2009, Hirakawa 2009]; L-tryptophan + H2O -> indole + pyruvate + NH3 [Hara 2013, Harris 2013, Li 2013, Phillips 2018, Xu 2014, Do 2014]; L-tryptophan + H2O <=> indole + pyruvate + NH3 [Phillips 2012, Kogan 2015, Li 2015]; L-tryptophan + H2O <=> indole + pyruvate + NH3 (Tnase can act in reverse to form L-tryptophan at high concentrations of pyruvate and ammonia) [Rety 2015]; L-tryptophan + H2O -> indole + pyruvate + NH3 (very high substrate specificity of TIL) [Phillips 2014]
Substrates and products in Escherichia coli: L-Trp + H2O -> indole + pyruvate + NH4+ [Kiick 1988, Behbahani-Nejad 1987, Honda 1986, Behbahani-Nejad 1984, Suelter 1977, Toraya 1976, Snell 1975, Raibaud 1976, Simard 1975a, Simard 1975b, Simard 1975c, Fukui 1975, London 1974, Cowell 1973b, Raibaud 1973, Watanabe 1972, London 1972, Nihira 1979, Tani 1990, Taylor 1978, Kawasaki 1995, Faleev 1994, hang 2009, Kogan 2009, Wigginton 2010]; L-Trp + H2O -> indole + pyruvate + NH4+ [Shimada 2009, Chi 2009, Kuczynska-Wisnik 2010]; S-methyl-L-Cys + H2O -> ? [Kiick 1988, Behbahani-Nejad 1984, Snell 1975]; beta-chloroalanine + H2O -> ? [Behbahani-Nejad 1987, Snell 1975]; Cys + H2O -> ? [Behbahani-Nejad 1987, Behbahani-Nejad 1984, Snell 1975]; S-benzylcysteine + H2O -> ? [Behbahani-Nejad 1987, Snell 1975]; S-methyl-L-Cys + indole -> Trp + ? [Behbahani-Nejad 1987, Behbahani-Nejad 1984, Snell 1975]; S-o-nitrophenyl-L-Cys + H2O -> o-nitrothiophenol + pyruvate + NH3 [Behbahani-Nejad 1987, Suelter 1977, Faleev 1994]; Ser + indole -> Trp + ? [Behbahani-Nejad 1987, Behbahani-Nejad 1984, Snell 1975]; Cys + indole -> Trp + ? [Behbahani-Nejad 1984, Snell 1975]; Ser + H2O -> ? [Behbahani-Nejad 1984, Snell 1975]; alpha,beta-diaminopropionic acid -> ? [Snell 1975]; cysteine sulfinic acid + H2O -> ? [Snell 1975]; O-benzylserine + H2O -> ? [Snell 1975]; O-methylserine + H2O -> ? [Snell 1975]; S-ethylcysteine + H2O -> ? [Snell 1975]; indole + pyruvate + NH4+ -> L-Trp + H2O [Watanabe 1972]; S-o-nitrophenyl-L-Cys + indole -> Trp + ? (reaction readily proceeds in water, it becomes impossible in water-organic solvents) [Faleev 1994]; 2-oxindolyl-L-alanine + H2O -> ? [Gogoleva 2003]; L-Trp + H2O -> indole + pyruvate + NH3 (effects of temperature and hydrostatic pressure on the equilibria and rate constants for quinoid intermediate formation from L-Trp and L-Met with H463 mutant enzyme) [Phillips 2005]; L-Trp + H2O -> pyruvate + NH3 + indole [Mateus 2004]; Ser + indole -> Trp + H2O [Mateus 2004]; D-Trp + H2O -> indole + pyruvate + NH4+ (in the presence of high concentrations of ammonium phosphate) [Ku 2006]; L-tryptophan + H2O -> indole + pyruvate + NH3 [Gubica 2008]; D-serine + indole -> L-tryptophan + H2O (the presence of 20% saturation concentration of diammonium hydrogen phosphate is required for this reaction) [Shimada 2009]; L-serine + indole -> L-tryptophan + H2O [Shimada 2009, Shimada 2011]; tryptophanase displays no activity on D-tryptophan under usual conditions. However, it becomes active toward D-tryptophan degradation in highly concentrated diammonium hydrogen phosphate solutions [Shimada 2009]
Substrates and products in Escherichia coli: L-Trp + H2O <=> indole + pyruvate + NH4+ [Scherzer 2009]; S-(2-nitrophenyl)-L-cysteine + H2O => 2-nitrobenzenethiolate + pyruvate + NH3 [Scherzer 2009]; beta-chloro-L-Ala + H2O -> ? [Phillips 2011]; L-tryptophan + H2O <=> indole + pyruvate + NH3 [Phillips 2011, Li 2015]; S-(2-nitrophenyl)-L-cysteine + H2O -> 2-nitrobenzenethiolate + pyruvate + NH3 [Phillips 2011, Phillips 2018]; S-benzyl-L-Cys + H2O -> phenylmethanethiol + pyruvate + NH4+ [Phillips 2011]; S-ethyl-L-Cys + H2O -> ethanethiol + pyruvate + NH4+ [Phillips 2011]; S-methyl-L-Cys + H2O -> methanethiol + pyruvate + NH4+ [Phillips 2011]; S-o-nitrophenyl-L-cysteine + H2O -> o-nitrothiophenol + pyruvate + NH4+ [Bhatt 2011]; D-serine -> pyruvate + NH3 (with high diammonium hydrogen phosphate concentration, e.g. 1.2 M) [Shimada 2011]; D-serine + indole -> L-tryptophan + H2O (with high diammonium hydrogen phosphate concentration, e.g. 1.2 M) [Shimada 2011]; L-tryptophan + H2O -> indole + pyruvate + NH3 (active to D-tryptophan in highly concentrated diammonium hydrogen phosphate solution) [Shimada 2011]; L-tryptophan + H2O <=> indole + pyruvate + NH3 (reversible hydrolytic beta-elimination) [Phillips 2012]; S-(2-nitrophenyl)-L-cysteine + H2O <=> ? [Phillips 2012]; beta-(benzimidazol-1-yl)-L-alanine + H2O -> ? (reaction via aldimine intermediate, high activity with wild-type enzyme and mutant H463F) [Harris 2013]; synthesis of L-tryptophan from L-cysteine, pyridoxal 5'-phosphate, and indole by the recombinant enzyme expressed in Escherichia coli strain BL21(DE3) [Du 2012]; S-ethyl-L-cysteine + H2O -> ethanethiol + pyruvate + NH3 [Phillips 2018]; S-methyl-L-cysteine + H2O -> methanethiol + pyruvate + NH3 [Xu 2014]; only the correctly protonated form of the enzyme binds the substrate, and the enzyme-substrate complex does not undergo protonation [Phillips 2014]; S-methyl-L-cysteine + H2O <=> methanethiol + pyruvate + NH3 [Phillips 2014]
Cofactors in Escherichia coli: pyridoxal 5'-phosphate (dependent on) [Kiick 1988, Behbahani-Nejad 1987, Honda 1986, Cowell 1973b, Ku 2006, Phillips 2018, Kogan 2015, Do 2014]; pyridoxal 5'-phosphate (binds 1 mol of pyridoxal 5'-phosphate per subunit) [Behbahani-Nejad 1987]; pyridoxal 5'-phosphate (conversion of apoenzyme into the active holoenzyme is attained at 30°C in Tris-HCl buffer, pH 8.0, containing pyridoxal 5'-phosphate and K+, no conversion occurs at 5°C) [Honda 1986]; pyridoxal 5'-phosphate (some coenzyme analogues can replace pyridoxal 5'-phosphate) [Snell 1975]; pyridoxal 5'-phosphate (one enzyme molecule contains 4 pyridoxal 5'-phosphate combining sites) [Snell 1975]; pyridoxal 5'-phosphate (enzyme contain 4 mol of pyridoxal 5'-phosphate per mol of enzyme, independently of the pH in presence of K+) [Simard 1975b]; pyridoxal 5'-phosphate (covalent binding required to activate the enzyme) [Ku 2006]; pyridoxal 5'-phosphate [Swiegers 2007, Almog 2008, Gubica 2006, Chattoraj 2007, Gubica 2008, hang 2009, Kogan 2009, Wigginton 2010, Shimada 2009, Chi 2009, Scherzer 2009, Hirakawa 2009, Kuczynska-Wisnik 2010, Phillips 2011, Shimada 2011, Phillips 2012, Li 2013, Du 2012]; pyridoxal 5'-phosphate (one molecule bound per monomer) [Tsesin 2007]; pyridoxal 5'-phosphate (dependent on, monovalent cations (K+ or NH4+) are required for the binding of pyridoxal 5'-phosphate to a lysine residue in the active site, leading to the functionally active form. Each monomer binds one molecule of pyridoxal 5'-phosphate, which forms an aldimine bond to the Lys270 residue in the active site) [Rety 2015]; pyridoxal 5'-phosphate (dependent on, the activity of TPase can be modulated by the concentration of pyridoxal 5'-phosphate) [Xu 2014]; pyridoxal 5'-phosphate (dependent on, the active site residues involved in cofactor binding are highly conserved for enzyme TIL) [Phillips 2014]; pyridoxal 5'-phosphate dependent on [Li 2015]
Metals and ions in Escherichia coli: K+ (monovalent cation activator required) [Behbahani-Nejad 1987, Toraya 1976]; NH4+ (monovalent cation activator required) [Behbahani-Nejad 1987, Toraya 1976]; K+ (promotes the conversion of the inactive holoenzyme into the active holoenzyme rather than being involved in the conversion of the apoenzyme and pyridoxal 5'-phosphate into the active holoenzyme) [Honda 1986]; NH4+ (promotes the conversion of the inactive holoenzyme into the active holoenzyme rather than being involved in the conversion of the apoenzyme and pyridoxal 5'-phosphate into the active holoenzyme) [Honda 1986]; K+ (kinetics of tryptophanase inactivation/activation by sudden removal/addition of K+ with the aid of a crown ether or cryptand) [Behbahani-Nejad 1984]; Cs+ (activates) [Suelter 1977]; K+ (activates) [Suelter 1977]; Li+ (activates) [Suelter 1977]; Na+ (activates) [Suelter 1977]; NH4+ (activates) [Suelter 1977]; Rb+ (activates) [Suelter 1977]; Tl+ (activates) [Suelter 1977]; Rb+ (monovalent cation activator required) [Toraya 1976]; K+ [Cowell 1973b]; NH4+ [Cowell 1973b]; K+ (stabilizing, cold inactivation occurs more slowly in the presence of K+) [Ku 2006]; sulfate (two ions bound two the active site of the enzyme, one of the sulfate ions interacts with both the transferase and PLP-binding domains and appears to be responsible for holding the enzyme in its closed conformation) [Ku 2006]; Cl- (bound to enzyme, possibly required for stabilization of subunit interactions) [Tsesin 2007]; K+ (monovalent cation required for activity) [Tsesin 2007]; Mg2+ (bound to enzyme) [Tsesin 2007]; NH4+ (monovalent cation required for activity) [Tsesin 2007]; Tl+ (monovalent cation required for activity) [Tsesin 2007]; K+ (monovalent cation required for activity and for tight cofactor binding) [Almog 2008]; NH4+ (monovalent cation required for activity and for tight cofactor binding) [Almog 2008]; Tl+ (monovalent cation required for activity and for tight cofactor binding) [Almog 2008]; K+ (required) [Rety 2015]; monovalent cations (K+ or NH4 + ) are required for the binding of PLP to a lysine residue in the active site, leading to the functionally active form [Rety 2015]; NH4+ (required) [Rety 2015]; the enzyme requires a monovalent cation, either K+, NH4+, Rb+ or Cs+ for activity, with Na+ and Li+ giving little or no activity [Phillips 2014]
Activators (+) in Escherichia coli: 20 SH groups per mol of enzyme [Simard 1975a]; sRNA (dimers of plasmid ColE1 make an sRNA that interacts directly with the enzyme and enhance its substrate affinity) [Chattoraj 2007]; diammonium hydrogen phosphate (diammonium hydrogen phosphate serves as an activator on tryptophan synthesis from D-serine, maximum activity at 20% saturation concentration) [Shimada 2009]; NaCl, NH4H2PO4, NH4NO3, NH4Cl, (BH4)2CO3, K2HPO4, and Na2HPO4 have no effect on enzyme activity [Shimada 2009]
Inhibitors (-) in Escherichia coli: Ala (competitive) [Kiick 1988]; oxindolyl-L-Ala (competitive) [Kiick 1988]; Ala (competitive; L-Ala) [Suelter 1977]; Ethionine (competitive with S-o-nitrophenyl-L-Cys) [Suelter 1977]; 4-phenyl-2-aminobutyrate [Snell 1975]; beta-phenyllactate [Snell 1975]; beta-phenylserine [Snell 1975]; Ethionine [Snell 1975]; indoleacrylate [Snell 1975]; indolepropionate [Snell 1975]; Indolepyruvate [Snell 1975]; Met [Snell 1975]; Phe [Snell 1975, Cowell 1973b]; Ala (L-Ala) [Simard 1975b]; Ala [Cowell 1973b, Faleev 1994]; L-Trp (competitive with S-o-nitrophenyl-L-Cys) [Faleev 1994]; oxindolyl-L-Ala [Faleev 1994]; profilin 1 (substrate analog) [Ikushiro 2000]; D,L-homophenylalanine [Gogoleva 2003]; L-alanine [Gogoleva 2003]; L-methionine [Gogoleva 2003]; L-phenylalanine [Gogoleva 2003]; L-tryptophan [Gogoleva 2003]; inhibitors in aqueous methanol [Gogoleva 2003]; L-Met (competitive) [Phillips 2005]; L-Trp [Mateus 2004]; cyclodextrin (mixed type inhibition, competitive and non-competitive with inhibitor constants for different cyclodextrins between 0.5 and 10 mM) [Gubica 2006]; (2,3-di-O-methyl)-alpha-cyclodextrin [Gubica 2008]; (2,3-di-O-methyl)-beta-cyclodextrin [Gubica 2008]; (2-hydroxypropyl)-alpha-cyclodextrin [Gubica 2008]; (2-hydroxypropyl)-beta-cyclodextrin [Gubica 2008]; cyclodextrin derivatives cause the inhibition of enzymatic process, both competitive and non-competitive. The competitive inhibition is connected with the formation of inclusion complexes between cyclodextrins and L-tryptophan, related to the geometry of these complexes. The mechanism of the non-competitive inhibition is not so evident [Gubica 2008]; [2,3,6-tri-O-(2'-methoxyethyl)]-alpha-cyclodextrin [Gubica 2008]; [2,3-di-O-(2'-methoxyethyl)]-alpha-cyclodextrin [Gubica 2008]; [2,3-di-O-(2'-methoxyethyl)]-beta-cyclodextrin [Gubica 2008]; [2,3-di-O-methyl-6-O-(2'-methoxyethyl)]-alpha-cyclodextrin [Gubica 2008]; [2,3-di-O-methyl-6-O-(2'-methoxyethyl)]-beta-cyclodextrin [Gubica 2008]; when bound to silver nanoparticles, TNase activity decreases significantly by 50% for carbonate coated silver nanoparticles and by over 90% for bare silver nanoparticles [Wigginton 2010]; diammonium hydrogen phosphate (diammonium hydrogen phosphate serves as an inhibitor of tryptophanase when L-serine is substrate, the activity decreases with increasing diammonium hydrogen phosphate) [Shimada 2009]; alpha-amino-9,10-dihydro-9,10-dioxo-2-anthracenepropanoic acid (noncompetitive inhibition) [Scherzer 2009]
Inhibitors (-) in Escherichia coli: L-tryptophan ethylester (competitive inhibition) [Scherzer 2009]; N-acetyl-L-tryptophan (noncompetitive inhibition) [Scherzer 2009]; N-[3,6-dioxo-4-(phenylsulfanyl)cyclohexa-1,4-dien-1-yl]-L-tryptophanamide (uncompetitive inhibition) [Scherzer 2009]; oxindolyl-L-alanine [Scherzer 2009]; 2-amino-4-(benzimidazol-1-yl)butyric acid (i.e. homo-BZI-Ala, a potent competitive inhibitor) [Harris 2013]; 2-amino-5-(benzimidazol-1-yl)pentanoic acid (i.e. bishomo-BZI-Ala, weak inhibition) [Harris 2013]; beta-(benzimidazol-1-yl)-L-alanine (competitive, is also a good substrate for the wild-type and mutant enzymes) [Harris 2013]; oxindolyl-L-alanine (OIA, a potent competitive inhibitor of the enzyme, transition-state analogue) [Phillips 2018]; (S)-4-(benzimidazol-1-yl)-2-aminobutanoic acid [Do 2014]; 2,3-dihydro-L-tryptophan [Do 2014]; 2-oxindolyl-L-alanine [Do 2014]; L-bishomotryptophan (potent inhibitor, formation of an external aldimine. The compound is a selective inhibitor and is a potential lead for the development of antibacterials) [Do 2014]; L-homotryptophan (a moderate competitive inhibitor, formation of an external aldimine and quinonoid) [Do 2014]; L-tryptophan (weak substrate inhibition) [Do 2014]; design, synthesis, and evaluation of homotryptophan analogues as possible mechanism-based inhibitors for Escherichia coli tryptophan indole-lyase, overview. As a quinonoid structure is an intermediate in the reaction mechanism of TIL, homologation of the physiological substrate, L-Trp, might provide analogues resembling the transition state for beta-elimination, and potentially inhibit the enzyme. Kinetics show that formation of a quinonoid complex is not required for strong inhibition [Do 2014]; oxindolyl-L-alanine (an inhibitor which is an analogue of the proposed indolenine intermediate. The pH dependence of Ki for oxindolyl-L-alanine exhibits two basic pKas of 6.0 and 7.6) [Phillips 2014]
Ki in Escherichia coli: Ki-values for reaction in aqueous methanol [Gogoleva 2003]; 0.067 mM for D,L-homophenylalanine (pH 7.8) [Gogoleva 2003]; 0.21 mM for L-tryptophan (pH 7.8) [Gogoleva 2003]; 10.3 mM for L-methionine (pH 7.8) [Gogoleva 2003]; 14 mM for L-alanine (pH 7.8) [Gogoleva 2003]; 14.2 mM for L-phenylalanine (pH 7.8) [Gogoleva 2003]; 0.24 mM for [2,3,6-tri-O-(2'-methoxyethyl)]-alpha-cyclodextrin [Gubica 2008]; 0.52 mM for [2,3-di-O-methyl-6-O-(2'-methoxyethyl)]-alpha-cyclodextrin [Gubica 2008]; 0.68 mM for [2,3-di-O-(2'-methoxyethyl)]-beta-cyclodextrin [Gubica 2008]; 1.36 mM for [2,3-di-O-methyl-6-O-(2'-methoxyethyl)]-beta-cyclodextrin [Gubica 2008]; 2.15 mM for [2,3-di-O-(2'-methoxyethyl)]-alpha-cyclodextrin [Gubica 2008]; 2.97 mM for (2-hydroxypropyl)-beta-cyclodextrin [Gubica 2008]; 4.77 mM for (2,3-di-O-methyl)-alpha-cyclodextrin [Gubica 2008]; 4.97 mM for (2-hydroxypropyl)-alpha-cyclodextrin [Gubica 2008]; 11.94 mM for (2,3-di-O-methyl)-beta-cyclodextrin [Gubica 2008]; 0.005 mM for oxindolyl-L-alanine (in 50 mM potassium phosphate buffer (pH 7.8), at 25°C) [Scherzer 2009]; 48 mM for N-acetyl-L-tryptophan (in 50 mM potassium phosphate buffer (pH 7.8), at 25°C) [Scherzer 2009]; 52 mM for L-tryptophan ethylester (in 50 mM potassium phosphate buffer (pH 7.8), at 25°C) [Scherzer 2009]; 101 mM for N-[3,6-dioxo-4-(phenylsulfanyl)cyclohexa-1,4-dien-1-yl]-L-tryptophanamide (in 50 mM potassium phosphate buffer (pH 7.8), at 25°C) [Scherzer 2009]; 174 mM for alpha-amino-9,10-dihydro-9,10-dioxo-2-anthracenepropanoic acid (in 50 mM potassium phosphate buffer (pH 7.8), at 25°C) [Scherzer 2009]; 0.0134 mM for 2-amino-4-(benzimidazol-1-yl)butyric acid (wild-type enzyme, pH 8.0, 25°C) [Harris 2013]; 0.3 mM for beta-(benzimidazol-1-yl)-L-alanine (wild-type enzyme, pH 8.0, 25°C) [Harris 2013]; 0.6 mM for 2-amino-5-(benzimidazol-1-yl)pentanoic acid (above, wild-type enzyme, pH 8.0, 25°C) [Harris 2013]; 0.005 mM for oxindolyl-L-alanine (recombinant wild-type enzyme, pH 7.8, 22°C) [Phillips 2018]; 0.0614 mM for oxindolyl-L-alanine (recombinant mutant F464A, pH 7.8, 22°C) [Phillips 2018]; pre-steady-state inhibition kinetics, rapid-scanning stopped-flow experiments [Do 2014]; 0.002 mM for 2,3-dihydro-L-tryptophan (pH 8.0, 25°C, recombinant enzyme) [Do 2014]; 0.0047 mM for L-bishomotryptophan (pH 8.0, 25°C, recombinant enzyme) [Do 2014]; 0.005 mM for 2-oxindolyl-L-alanine (pH 8.0, 25°C, recombinant enzyme) [Do 2014]; 0.013 mM for (S)-4-(benzimidazol-1-yl)-2-aminobutanoic acid (pH 8.0, 25°C, recombinant enzyme) [Do 2014]
Ki in Escherichia coli: 0.067 mM for L-homotryptophan (pH 8.0, 25°C, recombinant enzyme) [Do 2014]; 0.2 mM for L-tryptophan (pH 8.0, 25°C, recombinant enzyme) [Do 2014]

References:
[Kiick 1988] Kiick, D.M.; Phillips, R.S. Mechanistic deductions from multiple kinetic and solvent deuterium isotope effects and pH studies of pyridoxal phosphate dependent carbon-carbon lyases: Escherichia coli tryptophan indole-lyase (1988), Biochemistry, 27, 7339-7344.
[Behbahani-Nejad 1987] Behbahani-Nejad, I.; Dye, J.L.; Suelter, C.H. Tryptophanase from Escherichia coli B/1t7-A (1987), Methods Enzymol., 142, 414-422.
[Honda 1986] Honda, T.; Tokushige, M. Effects of temperature and monovalent cations on activity and quaternary structure of tryptophanase (1986), J. Biochem., 100, 679-685.
[Behbahani-Nejad 1984] Behbahani-Nejad, I.; Suelter, C.H.; Dye, J.L. Kinetics of tryptophanase inactivation/activation by sudden removal/addition of potassium ions with the aid of a crown ether or cryptand (1984), Curr. Top. Cell. Regul., 24, 219-228.
[Suelter 1977] Suelter, C.H.; Snell, E.E. Monovalent cation activation of tryptophanase (1977), J. Biol. Chem., 252, 1852-1857.
[Toraya 1976] Toraya, T.; Nihira, T.; Fukui, S. Essential role of monovalent cations in the firm binding of pyridoxal 5'-phosphate to tryptophanase and beta-tyrosinase (1976), Eur. J. Biochem., 69, 411-419.
[Snell 1975] Snell, E.E. Tryptophanase: structure, catalytic activities, and mechanism of action (1975), Adv. Enzymol. Relat. Areas Mol. Biol., 42, 287-333.
[Raibaud 1976] Raibaud, O.; Goldberg, M.E. The dissociated tryptophanase subunit is inactive (1976), J. Biol. Chem., 251, 2820-2824.
[Simard 1975a] Simard, C.; Mardini, A.; Bordeleau, L.M. Differentiation of tryptophanases of five species of Enterobacteriaceae by sulfhydryl groups (1975), Can. J. Microbiol., 21, 841-845.
[Simard 1975b] Simard, C.; Mardini, A.; Bordeleau, L.M. The effect of pyridoxal phosphate on the tryptophanases of five species of Enterobacteriaceae (1975), Can. J. Microbiol., 21, 834-840.
[Simard 1975c] Simard, C.; Mardini, A.; Bordeleau, L.M. Physical and chemical properties of tryptophenases of five species of Enterobacteriaceae (1975), Can. J. Microbiol., 21, 828-833.
[Fukui 1975] Fukui, S.; Ikeda, S.; Fujimura, M. Comparative studies on the properties of tryptophanase and tyrosine phenol-lyase immobilized directly on Sepharose or by use of Sepharose-bound pyridoxal 5 -phosphate (1975), Eur. J. Biochem., 51, 155-164.
[London 1974] London, J.; Skrzynia, C.; Goldberg, M.E. Renaturation of Escherichia coli tryptophanase after exposure to 8 M urea. Evidence for the existence of nucleation centers (1974), Eur. J. Biochem., 47, 409-415.
[Cowell 1973b] Cowell, J.L.; Moser, K.; DeMoss, R.D. Tryptophanase from Aeromonas liquefaciens. Purification, molecular weight and some chemical, catalytic and immunochemical properties (1973), Biochim. Biophys. Acta, 315, 449-463.
[Raibaud 1973] Raibaud, O.; Goldberg, M.E. The tryptophanase from Escherichia coli K-12. II. Comparison of the thermal stabilities of apo-, holo-, and hybrid enzymes (1973), J. Biol. Chem., 248, 3451-3455.
[Watanabe 1972] Watanabe, T.; Snell, E.E. Reversibility of the tryptophanase reaction: synthesis of tryptophan from indole, pyruvate, and ammonia (1972), Proc. Natl. Acad. Sci. USA, 69, 1086-1090.
[London 1972] London, J.; Goldberg, M.E. The tryptophanase from Escherichia coli K-12. I. Purification, physical properties, and quaternary structure (1972), J. Biol. Chem., 247, 1566-1570.
[Nihira 1979] Nihira, T.; Toraya, T.; Fukui, S. Pyridoxal-5 -phosphate-sensitized photoinactivation of tryptophanase and evidence for essential histidyl residues in the active sites (1979), Eur. J. Biochem., 101, 341-347.
[Tani 1990] Tani, S.; Tsujimoto, N.; Kawata, Y.; Tokushige, M. Overproduction and crystallization of tryptophanase from recombinant cells of Escherichia coli (1990), Biotechnol. Appl. Biochem., 12, 28-33.
[Taylor 1978] Taylor, H.V.; Yudkin, M.D. Synthesis of tryptophanase in Escherichia coli: isolation and characterization of a structural-gene mutant and two regulatory mutants (1978), Mol. Gen. Genet., 165, 95-102.
[Kawasaki 1995] Kawasaki, K.; Yokota, A.; Tomita, F. Enzymatic synthesis of L-tryptophan by Enterobacter aerogenes tryptophanase highly expressed in Escherichia coli, and some properties of the purified enzyme (1995), Biosci. Biotechnol. Biochem., 59, 1938-1943.
[Faleev 1994] Faleev, N.G.; Dementieva, I.S.; Zakomirdina, L.N.; Gogoleva, O.I.; Belikov, V.M. Tryptophanase from Escherichia coli: catalytic and spectral properties in water-organic solvents (1994), Biochem. Mol. Biol. Int., 34, 209-216.
[Erez 2002] Erez, T.; Gdalevsky, G.Y.; Hariharan, C.; Pines, D.; Pines, E.; Phillips, R.S.; Cohen-Luria, R.; Parola, A.H. Cold-induced enzyme inactivation: how does cooling lead to pyridoxal phosphate-aldimine bond cleavage in tryptophanase? (2002), Biochim. Biophys. Acta, 1594, 335-340.
[Ikushiro 2000] Ikushiro, H.; Kagamiyama, H. Activation of the coenzyme at the early step of the catalytic cycle of tryptophanase (2000), Biofactors, 11, 97-99.
[Di Martino 2002] Di Martino, P.; Merieau, A.; Phillips, R.; Orange, N.; Hulen, C. Isolation of an Escherichia coil strain mutant unable to form biofilm on polystyrene and to adhere to human pneumocyte cells: involvement of tryptophanase (2002), Can. J. Microbiol., 48, 132-137.
[Gogoleva 2003] Gogoleva, O.I.; Zakomirdina, L.N.; Demidkina, T.V.; Phillips, R.S.; Faleev, N.G. Tryptophanase in aqueous methanol: the solvent effects and a probable mechanism of the hydrophobic control of substrate specificity (2003), Enzyme Microb. Technol., 32, 843-850.
[Kogan 2004] Kogan, A.; Gdalevsky, G.Y.; Cohen-Luria, R.; Parola, A.H.; Goldgur, Y. Crystallization and preliminary X-ray analysis of the apo form of Escherichia coli tryptophanase (2004), Acta Crystallogr. Sect. D, 60, 2073-2075.
[Phillips 2005] Phillips, R.S.; Holtermann, G. Differential effects of temperature and hydrostatic pressure on the formation of quinonoid intermediates from L-Trp and L-Met by H463F mutant Escherichia coli tryptophan indole-lyase (2005), Biochemistry, 44, 14289-14297.
[Grudniak 2004] Grudniak, A.M.; Nowicka-Sans, B.; Maciag, M.; Wolska, K.I. Influence of Escherichia coli DnaK and DnaJ molecular chaperones on tryptophanase (TnaA) amount and GreA, GreB stability (2004), FEMS Microbiol. Rev., 49, 507-512.
[Mateus 2004] Mateus, D.M.; Alves, S.S.; Da Fonseca, M.M. Kinetics of L-tryptophan production from indole and L-serine catalyzed by whole cells with tryptophanase activity (2004), J. Biosci. Bioeng., 97, 289-293.
[Ku 2006] Ku, S.Y.; Yip, P.; Howell, P.L. Structure of Escherichia coli tryptophanase (2006), Acta Crystallogr. Sect. D, 62, 814-823.
[Swiegers 2007] Swiegers, J.H.; Capone, D.L.; Pardon, K.H.; Elsey, G.M.; Sefton, M.A.; Francis, I.L.; Pretorius, I.S. Engineering volatile thiol release in Saccharomyces cerevisiae for improved wine aroma (2007), Yeast, 24, 561-574.
[Tsesin 2007] Tsesin, N.; Kogan, A.; Gdalevsky, G.Y.; Himanen, J.P.; Cohen-Luria, R.; Parola, A.H.; Goldgur, Y.; Almog, O. The structure of apo tryptophanase from Escherichia coli reveals a wide-open conformation (2007), Acta Crystallogr. Sect. D, D63, 969-974.
[Almog 2008] Almog, O.; Kogan, A.; de Leeuw, M.; Gdalevsky, G.Y.; Cohen-Luria, R.; Parola, A.H. Structural insights into cold inactivation of tryptophanase and cold adaptation degrees of subtilisin S41: Minireview (2008), Biopolymers, 89, 354-359.
[Gubica 2006] Gubica, T.; Boroda, E.; Temeriusz, A.; Kanska, M. Effects of native and permethylated cyclodextrins on the catalytic activity of L-tryptophan indole lyase (2006), J. Inclusion Phenom. Macrocyclic Chem., 54, 283-288.
[Chattoraj 2007] Chattoraj, D.K. Tryptophanase in sRNA control of the Escherichia coli cell cycle (2007), Mol. Microbiol., 63, 1-3.
[Gubica 2008] Gubica, T.; Winnicka, E.; Temeriusz, A.; Kanska, M. The influence of selected O-alkyl derivatives of cyclodextrins on the enzymatic decomposition of l-tryptophan by l-tryptophan indole-lyase (2008), Carbohydr. Res., 344, 304-130.
[Yang 2009] Yang, R.; Cruz-Vera, L.R.; Yanofsky, C. 23S rRNA nucleotides in the peptidyl transferase center are essential for tryptophanase operon induction (2009), J. Bacteriol., 191, 3445-3450.
[hang 2009] hang, Y.; Hong, G. Evidences of Hfq associates with tryptophanase and affects extracellular indole levels (2009), Acta Biochim. Biophys. Sin., 41, 709-717.
[Kogan 2009] Kogan, A.; Gdalevsky, G.Y.; Cohen-Luria, R.; Goldgur, Y.; Phillips, R.S.; Parola, A.H.; Almog, O. Conformational changes and loose packing promote E. coli tryptophanase cold lability (2009), BMC Struct. Biol., 9, 65.
[Wigginton 2010] Wigginton, N.S.; Titta, A.; Piccapietra, F.; Dobias, J.; Nesatyy, V.J.; Suter, M.J.; Bernier-Latmani, R. Binding of silver nanoparticles to bacterial proteins depends on surface modifications and inhibits enzymatic activity (2010), Environ. Sci. Technol., 44, 2163-2168.
[Shimada 2009] Shimada, A.; Ozaki, H.; Saito, T.; Noriko, F. Tryptophanase-catalyzed L-tryptophan synthesis from D-serine in the presence of diammonium hydrogen phosphate (2009), Int. J. Mol. Sci., 10, 2578-2590.
[Chi 2009] Chi, F.; Wang, Y.; Gallaher, T.K.; Wu, C.H.; Jong, A.; Huang, S.H. Identification of IbeR as a stationary-phase regulator in meningitic Escherichia coli K1 that carries a loss-of-function mutation in rpoS (2009), J. Biomed. Biotechnol., 2009, 520283.
[Scherzer 2009] Scherzer, R.; Gdalevsky, G.; Goldgur, Y.; Cohen-Luria, R.; Bittner, S.; Parola, A. New tryptophanase inhibitors: Towards prevention of bacterial biofilm formation (2009), J. Enzyme Inhib. Med. Chem., 24, 350-355.
[Hirakawa 2009] Hirakawa, H.; Kodama, T.; Takumi-Kobayashi, A.; Honda, T.; Yamaguchi, A. Secreted indole serves as a signal for expression of type III secretion system translocators in enterohaemorrhagic Escherichia coli O157:H7 (2009), Microbiology, 155, 541-550.
[Kuczynska-Wisnik 2010] Kuczynska-Wisnik, D.; Matuszewska, E.; Laskowska, E. Escherichia coli heat-shock proteins IbpA and IbpB affect biofilm formation by influencing the level of extracellular indole (2010), Microbiology, 156, 148-157.
[Phillips 2011] Phillips, R.S.; Ghaffari, R.; Dinh, P.; Lima, S.; Bartlett, D. Properties of tryptophan indole-lyase from a piezophilic bacterium, Photobacterium profundum SS9 (2011), Arch. Biochem. Biophys., 506, 35-41.
[Bhatt 2011] Bhatt, S.; Anyanful, A.; Kalman, D. CsrA and TnaB coregulate tryptophanase activity to promote exotoxin-induced killing of Caenorhabditis elegans by enteropathogenic Escherichia coli (2011), J. Bacteriol., 193, 4516-4522.
[Shimada 2011] Shimada, A.; Ozaki, H.; Saito, T.; Fujii, N. Reaction pathway of tryptophanase-catalyzed L-tryptophan synthesis from D-serine (2011), J. Chromatogr. B, 879, 3289-3295.
[Hara 2013] Hara, R.; Kino, K. Enhanced synthesis of 5-hydroxy-L-tryptophan through tetrahydropterin regeneration (2013), AMB Express, 3, 70.
[Phillips 2012] Phillips, R.S.; Kalu, U.; Hay, S. Evidence of preorganization in quinonoid intermediate formation from L-Trp in H463F mutant Escherichia coli tryptophan indole-lyase from effects of pressure and pH (2012), Biochemistry, 51, 6527-6533.
[Harris 2013] Harris, A.P.; Phillips, R.S. Benzimidazole analogs of (L)-tryptophan are substrates and inhibitors of tryptophan indole lyase from Escherichia coli (2013), FEBS J., 280, 1807-1817.
[Li 2013] Li, G.; Young, K.D. Indole production by the tryptophanase TnaA in Escherichia coli is determined by the amount of exogenous tryptophan (2013), Microbiology, 159, 402-410.
[Du 2012] Du, J.; Duan, J.J.; Zhang, Q.; Hou, J.; Bai, F.; Chen, N.; Bai, G. Enzymatic synthesis of L-tryptophan from D,L-2-amino-delta2-thiazoline-4-carboxylic acid and indole by Pseudomonas sp. TS1138 L-2-amino-delta2-thiazoline-4-carboxylic acid hydrolase, S-carbamyl-L-cysteine amidohydrolase, and Escherichia coli L-tryptophanase (2012), Prikl. Biokhim. Mikrobiol., 48, 183-190.
[Phillips 2018] Phillips, R.S.; Buisman, A.A.; Choi, S.; Hussaini, A.; Wood, Z.A. The crystal structure of Proteus vulgaris tryptophan indole-lyase complexed with oxindolyl-L-alanine implications for the reaction mechanism (2018), Acta Crystallogr. Sect. D, 74, 748-759 .
[Rety 2015] Rety, S.; Deschamps, P.; Leulliot, N. Structure of Escherichia coli tryptophanase purified from an alkaline-stressed bacterial culture (2015), Acta Crystallogr. Sect. F, 71, 1378-1383 .
[Kogan 2015] Kogan, A.; Raznov, L.; Gdalevsky, G.; Cohen-Luria, R.; Almog, O.; Parola, A.; Goldgur, Y. Structures of Escherichia coli tryptophanase in holo and semi-holo forms (2015), Acta Crystallogr. Sect. F, 71, 286-290 .
[Xu 2014] Xu, Y.; Zhang, Z.; Ali, M.M.; Sauder, J.; Deng, X.; Giang, K.; Aguirre, S.D.; Pelton, R.; Li, Y.; Filipe, C.D. Turning tryptophanase into odor-generating biosensors (2014), Angew. Chem. Int. Ed. Engl., 53, 2620-2622 .
[Do 2014] Do, Q.T.; Nguyen, G.T.; Celis, V.; Phillips, R.S. Inhibition of Escherichia coli tryptophan indole-lyase by tryptophan homologues (2014), Arch. Biochem. Biophys., 560, 20-26 .
[Phillips 2014] Phillips, R.S.; Demidkina, T.V.; Faleev, N.G. The role of substrate strain in the mechanism of the carbon-carbon lyases (2014), Bioorg. Chem., 57, 198-205 .
[Li 2015] Li, G.; Young, K.D. A new suite of tnaA mutants suggests that Escherichia coli tryptophanase is regulated by intracellular sequestration and by occlusion of its active site (2015), BMC Microbiol., 15, 14 .